Relations of Homo sapiens GAD1 in PhosphoSitePlus, through Pathway Commons

GAD1 has its phosphorylation controlled by PRKACA [PMID 15147202].